MNXR171434: reaction in the MetaNetX namespace

Reaction: NADH + H(+) + 4,4-dimethyl-5alpha-cholesta-8,24-dien-3beta-ol + O2 = 4beta-hydroxymethyl-4alpha-methylzymosterol + NAD(+) + H2O
Mass and charge balanced.

The same reaction in each source database:
- MetaCyc RXN-20112: 14-demethyllanosterol + dioxygen + NADH + H+ => 4beta-hydroxymethyl-4alpha-methyl-5alpha-cholesta-8,24-dien-3beta-ol + H2O + NAD+
- Rhea 60072: 4,4-dimethyl-5alpha-cholesta-8,24-dien-3beta-ol + NADH + O2 + H(+) = 4beta-hydroxymethyl-4alpha-methylzymosterol + NAD(+) + H2O
